BI1, BAX inhibitor 1 (Arabidopsis thaliana)

Lipid-related gene in the LIPID MAPS Proteome Database (LMP009899). Gene ID 834758. UniProt Q9LD45.

Synonyms: ARABIDOPSIS BAX INHIBITOR 1; ATBI-1; ATBI1; BAX inhibitor 1; BAX INHIBITOR 1; BI-1; BI1; K14A3.7; K14A3_7
Alternate names: BAX inhibitor 1
Disruption Phenotype: No visible phenotype under normal growth conditions. Accelerated methyl jasmonate-induced leaf senescence. Enhanced sensitivity to water stress, heat shock, toxin, tunicamycin and pathogens. {ECO:0000269 PubMed:16507080, ECO:0000269 PubMed:18039663, ECO:0000269 PubMed:19674971, ECO:0000269 PubMed:20298483, ECO:0000269 PubMed:22563118}.
Function: Suppressor of apoptosis. Modulator of endoplasmic reticulum stress-mediated programmed cell death. Involved in methyl jasmonate-induced leaf senescence through regulating cytoplasmic calcium level. {ECO:0000269 PubMed:16507080, ECO:0000269 PubMed:18039663, ECO:0000269 PubMed:22563118}.
Induction: Up-regulated by water stress, heat-shock, mycotoxin and pathogens. {ECO:0000269 PubMed:16507080, ECO:0000269 PubMed:19674971, ECO:0000269 PubMed:20298483}.
Similarity: Belongs to the BI1 family. {ECO:0000305}.
Subcellular Location: Endoplasmic reticulum membrane {ECO:0000269 PubMed:19054355}; Multi-pass membrane protein {ECO:0000269 PubMed:19054355}.
Subunit: Interacts (via C-terminus) with calmodulin, CYTB5-B and CYTB5-D. Interacts indirectly with FAH1 via CYTB5-D. {ECO:0000269 PubMed:17142482, ECO:0000269 PubMed:19054355, ECO:0000269 PubMed:19674971, ECO:0000269 PubMed:22635113}.
Tissue Specificity: Expressed in root tips, root vasculature, flower tissues, including stamens and sepals, and in the base of siliques. Not detected in mature leaves. {ECO:0000269 PubMed:19674971}.
GO process: apoptotic process (IEA); ER overload response (IMP); negative regulation of apoptotic process (IEA); negative regulation of programmed cell death (IMP); response to water deprivation (IEP); very long-chain fatty acid metabolic process (IMP)
GO component: cytoplasm (IDA); endoplasmic reticulum (IDA); integral component of membrane (IEA); nuclear envelope (IDA)
Domains: Bax inhibitor 1, conserved site; Bax inhibitor 1-related